Data on one enzyme class from the literature (BRENDA)

Substrates and products:
- PRPP, fructose-6-phosphate, ribose-5-phosphate, and nucleotides (AMP, CMP, GMP, UMP, and dTMP) are not hydrolyzed; Niallia circulans, Niallia circulans SANK72073 [Kudo 2007]
- 4-nitrophenyl phosphate + H2O -> 4-nitrophenol + phosphate; Niallia circulans, Niallia circulans SANK72073 [Kudo 2007]
- 5''-phosphoribostamycin + H2O -> ribostamycin + phosphate; Niallia circulans, Niallia circulans SANK72073 [Kudo 2007]
- D-fructose-1,6-bisphosphate + H2O -> ? (rapid hydrolysis); Niallia circulans, Niallia circulans SANK72073 [Kudo 2007]

Metals and ions:
- the enzyme does not need a (divalent) metal ion for activity; Niallia circulans [Kudo 2007]

Inhibitors (-):
- EDTA does not affect the enzyme activity; Niallia circulans [Kudo 2007]

Function:
- metabolism (the enzyme is responsible for the formation of the key ribostamycin intermediate in the biosynthesis of butirosin); Niallia circulans [Kudo 2007]

Cloning:
- expressed in Escherichia coli BL21(DE3) cells; Niallia circulans [Kudo 2007]

Purification:
- DEAE-Sephadex gel filtration and Superdex 200 gel filtration; Niallia circulans [Kudo 2007]

Enzyme: EC 3.1.3.88: 5''-phosphoribostamycin phosphatase.
BRENDA pathways: kanamycin biosynthesis
KEGG pathways: Biosynthesis of secondary metabolites
MetaCyc pathways: ribostamycin biosynthesis
Protein:
- Niallia circulans, Niallia circulans SANK72073 [Kudo 2007]
Names used:
- btrP; Niallia circulans [Kudo 2007]

References:
[Kudo 2007] Kudo, F.; Fujii, T.; Kinoshita, S.; Eguchi, T. Unique O-ribosylation in the biosynthesis of butirosin (2007), Bioorg. Med. Chem., 15, 4360-4368.